MNXR164138: reaction in the MetaNetX namespace

Reaction: UDP (MNXM1102128) + H(+) (MNXM1) + a 3-O-{beta-D-GlcNAc-(1->2)-[beta-D-GlcNAc-(1->6)-]-alpha-D-mannosyl}-(Ser/Thr)-[protein] (MNXM743897) = UDP-N-acetyl-alpha-D-glucosamine (MNXM1104529) + a 3-O-[beta-D-GlcNAc-(1->2)-alpha-D-mannosyl]-(Ser/Thr)-[protein] (MNXM743898)
Mass and charge balanced.
Compounds:
- UDP (MNXM1102128; chebi:58223), C9H11N2O12P2, charge -3, SMILES O=C1C=CN([C@@H]2O[C@H](COP(=O)([O-])OP(=O)([O-])[O-])[C@@H](O)[C@H]2O)C(=O)N1
- H(+) (MNXM1; mnx:PROTON), H, charge 1, SMILES [H+]
- a 3-O-{beta-D-GlcNAc-(1->2)-[beta-D-GlcNAc-(1->6)-]-alpha-D-mannosyl}-(Ser/Thr)-[protein] (MNXM743897; metacycM:GlcNAc-b2-GlcNAc-b6-O-D-mannosyl-Protein), C25H40N3O17*3, charge 0, SMILES [*]N[C@H](C([*])=O)C([*])O[C@H]1O[C@H](CO[C@@H]2O[C@H](CO)[C@@H](O)[C@H](O)[C@H]2NC(C)=O)[C@@H](O)[C@H](O)[C@@H]1O[C@@H]1O[C@H](CO)[C@@H](O)[C@H](O)[C@H]1NC(C)=O
- UDP-N-acetyl-alpha-D-glucosamine (MNXM1104529; chebi:57705), C17H25N3O17P2, charge -2, SMILES CC(=O)N[C@H]1[C@@H](OP(=O)([O-])OP(=O)([O-])OC[C@H]2O[C@@H](N3C=CC(=O)NC3=O)[C@H](O)[C@@H]2O)O[C@H](CO)[C@@H](O)[C@@H]1O
- a 3-O-[beta-D-GlcNAc-(1->2)-alpha-D-mannosyl]-(Ser/Thr)-[protein] (MNXM743898; metacycM:GlcNAc-b2-O-D-mannosyl-Protein), C17H27N2O12*3, charge 0, SMILES [*]N[C@H](C([*])=O)C([*])O[C@H]1O[C@H](CO)[C@@H](O)[C@H](O)[C@@H]1O[C@@H]1O[C@H](CO)[C@@H](O)[C@H](O)[C@H]1NC(C)=O
EC numbers: 2.4.1

The same reaction in each source database:
- MetaCyc RXN-18949: UDP-N-acetyl-alpha-D-glucosamine + a 3-O-[beta-D-GlcNAc-(1->2)-alpha-D-mannosyl]-(Ser/Thr)-[protein] => a 3-O-{beta-D-GlcNAc-(1->2)-[beta-D-GlcNAc-(1->6)-]-alpha-D-mannosyl}-(Ser/Thr)-[protein] + UDP + H+
